CD72: innate immunity interactions
Curated in InnateDB. Organism: Homo sapiens.

- CD72 interacts with LYN (physical association). biochemical, PMID 9590210; enzymatic study, PMID 9590210